SynGO synapse annotation of Slc6a5
Organism: Rattus norvegicus
Type: Gene Ontology causal activity model
Rationale: The paper examines the sub cellular localization of GlyT2 in rat brainstem and spinal cord tissue using immunogold labelling for electron microscopy, sub cellular fractionation and immunoisolation of synaptic membranes. The authors have generated a new antibody for GlyT2:'The novel antibody recognized a single band of the expected size in brain tissue (90 kDa) and the staining was largely displaced by the Nt-GLYT2-Glutathion-S-transferase (Nt- GLYT2-GST) fusion protein that was used as antigen'. Figure 1-Electron microscopy of double peroxidase and gold-particle immunolabeling performed on ventral horn of spinal cord tissue (1a) or brainstem tissue (ab). Immunogold labeling of Glyt2 is seen in the synaptic plasma membrane and in the presynaptic compartment. Figure 2 - sub cellular fractionation of brainstem tissue. Strong GlyT2 labeling is seen in the synaptosomal P2 fraction, in the plasma membrane LP1 fraction, and in the synaptic vesicle membrane LP2 fractions. The LP2 fraction was further isolated on a Glycerol gradient to separate vesicles of different sizes. Strong signal for GlyT2 was seen in the fractions 11 and 12, which include plasma membrane proteins and is not enriched for synaptic vesicle proteins. Figure 5b shows a robust immunostaining signal for GlyT2 on the plasma membrane of brainstem neurons in culture. 1/7/2017 Pim - Based on the known transmembrane topology of the protein, the "integral component of ... membrane" term was chosen.. Experimental description: Rats (Wistar strain) were deeply anesthetized with pentobarbital (100 mg/kg) and perfused through the left ventricle-aorta with a fixative solution of paraformaldehyde 4% in 0.1 M sodium phosphate pH 7.4, preceded by a brief flush (10-15 seconds) of 0.1 M sodium phosphate pH 7.4 without fixative.

Annotated activities:
1. activity of Slc6a5 [PMID 19374720]
   occurs in: presynaptic membrane (part of glycinergic synapse (part of spinal cord)) [PMID 19374720]

2. activity of Slc6a5 [PMID 19374720]
   occurs in: presynaptic membrane (part of glycinergic synapse (part of brainstem)) [PMID 19374720]

Gene products: Slc6a5